Duvortuxizumab (USAN)
KEGG drug D11372

[Properties]
- Formula: C4850H7485N1305O1487S35
- Exact mass: 108921.0425
- Mol weight: 108988.52
- Type: Peptide Bispecific antibody
- Sequence: (A chain) ENVLTQSPAT LSVTPGEKAT ITCRASQSVS YMHWYQQKPG QAPRLLIYDA SNRASGVPSR FSGSGSGTDH TLTISSLEAE DAATYYCFQG SVYPFTFGQG TKLEIKGGGS GGGGEVQLVE SGGGLVQPGG SLRLSCAASG FTFSTYAMNW VRQAPGKGLE WVGRIRSKYN NYATYYADSV KGRFTISRDD SKNSLYLQMN SLKTEDTAVY YCVRHGNFGN SYVSWFAYWG QGTLVTVSSA STKGEVAACE KEVAALEKEV AALEKEVAAL EKGGGDKTHT CPPCPAPEAA GGPSVFLFPP KPKDTLMISR TPEVTCVVVD VSHEDPEVKF NWYVDGVEVH NAKTKPREEQ YNSTYRVVSV LTVLHQDWLN GKEYKCKVSN KALPAPIEKT ISKAKGQPRE PQVYTLPPSR EEMTKNQVSL WCLVKGFYPS DIAVEWESNG QPENNYKTTP PVLDSDGSFF LYSKLTVDKS RWQQGNVFSC SVMHEALHNH YTQKSLSLSP GK (B chain) QAVVTQEPSL TVSPGGTVTL TCRSSTGAVT TSNYANWVQQ KPGQAPRGLI GGTNKRAPWT PARFSGSLLG GKAALTITGA QAEDEADYYC ALWYSNLWVF GGGTKLTVLG GGGSGGGGQV TLRESGPALV KPTQTLTLTC TFSGFSLSTS GMGVGWIRQP PGKALEWLAH IWWDDDKRYN PALKSRLTIS KDTSKNQVFL TMTNMDPVDT ATYYCARMEL WSYYFDYWGQ GTTVTVSSAS TKGKVAACKE KVAALKEKVA ALKEKVAALK E (C chain) DKTHTCPPCP APEAAGGPSV FLFPPKPKDT LMISRTPEVT CVVVDVSHED PEVKFNWYVD GVEVHNAKTK PREEQYNSTY RVVSVLTVLH QDWLNGKEYK CKVSNKALPA PIEKTISKAK GQPREPQVYT LPPSREEMTK NQVSLSCAVK GFYPSDIAVE WESNGQPENN YKTTPPVLDS DGSFFLVSKL TVDKSRWQQG NVFSCSVMHE ALHNRYTQKS LSLSPG (Disulfide bridge: A23-A87, A136-A212, A249-B248, A281-C6, A284-C9, A316-A376, A422-A481, B22-B90, B140-B215, C41-C101, C147-C205)

[Efficacy]
- Antineoplastic

[Targets]
- CD19
- CD3E

[Pathways of the targets]
- Hematopoietic cell lineage (hsa04640)
- T cell receptor signaling pathway (hsa04660)
- B cell receptor signaling pathway (hsa04662)

[Classification]
- Target-based classification of drugs > Cell surface molecules and ligands > Other cell surface molecules > CD molecules > CD3E
- Target-based classification of drugs > Cell surface molecules and ligands > Other cell surface molecules > CD molecules > CD19

[Comment]
- Treatment of B-cell malignancies

[Cross-references]
- CAS: 1831098-91-9
- PubChem: 384585350
